MNXR193634: reaction in the MetaNetX namespace

Reaction: UDP (MNXM1102128) + beta-D-Gal-(1->3)-alpha-L-FucNAc-(1->3)-alpha-D-GlcNAc-PP-undecaprenol (MNXM1132699) + H(+) (MNXM1) = UDP-alpha-D-galactose (MNXM1104754) + alpha-L-FucNAc-(1->3)-alpha-D-GlcNAc-PP-Und (MNXM1132698)
Mass and charge balanced.
Compounds:
- UDP (MNXM1102128; chebi:58223), C9H11N2O12P2, charge -3, SMILES O=C1C=CN([C@@H]2O[C@H](COP(=O)([O-])OP(=O)([O-])[O-])[C@@H](O)[C@H]2O)C(=O)N1
- beta-D-Gal-(1->3)-alpha-L-FucNAc-(1->3)-alpha-D-GlcNAc-PP-undecaprenol (MNXM1132699; metacycM:CPD-24046), C77H126N2O21P2, charge -2, SMILES CC(=O)N[C@@H]1[C@H](O[C@H]2[C@H](O)[C@@H](CO)O[C@H](OP(=O)([O-])OP(=O)([O-])OC/C=C(/C)CC/C=C(/C)CC/C=C(/C)CC/C=C(/C)CC/C=C(/C)CC/C=C(/C)CC/C=C(/C)CC/C=C(/C)CC/C=C(\C)CC/C=C(\C)CCC=C(C)C)[C@@H]2NC(C)=O)O[C@@H](C)[C@@H](O)[C@H]1O[C@@H]1O[C@H](CO)[C@H](O)[C@H](O)[C@H]1O
- H(+) (MNXM1; mnx:PROTON), H, charge 1, SMILES [H+]
- UDP-alpha-D-galactose (MNXM1104754; chebi:66914), C15H22N2O17P2, charge -2, SMILES O=C1C=CN([C@@H]2O[C@H](COP(=O)([O-])OP(=O)([O-])O[C@H]3O[C@H](CO)[C@H](O)[C@H](O)[C@H]3O)[C@@H](O)[C@H]2O)C(=O)N1
- alpha-L-FucNAc-(1->3)-alpha-D-GlcNAc-PP-Und (MNXM1132698; metacycM:CPD-24045), C71H116N2O16P2, charge -2, SMILES CC(=O)N[C@@H]1[C@H](O[C@H]2[C@H](O)[C@@H](CO)O[C@H](OP(=O)([O-])OP(=O)([O-])OC/C=C(/C)CC/C=C(/C)CC/C=C(/C)CC/C=C(/C)CC/C=C(/C)CC/C=C(/C)CC/C=C(/C)CC/C=C(/C)CC/C=C(\C)CC/C=C(\C)CCC=C(C)C)[C@@H]2NC(C)=O)O[C@@H](C)[C@@H](O)[C@H]1O
EC numbers: 2.4.1

The same reaction in each source database:
- MetaCyc RXN-22071: UDP-alpha-D-galactose + alpha-L-FucNAc-(1->3)-alpha-D-GlcNAc-PP-Und => beta-D-Gal-(1->3)-alpha-L-FucNAc-(1->3)-alpha-D-GlcNAc-PP-undecaprenol + UDP + H+
